Candidate Homo sapiens genes, from OCR of the figure and alias matching: MIOS, RNF152, MOS, TH, PTEN
Candidate Mus musculus genes, from OCR of the figure and alias matching: Mios, Rnf152, ag, It, Mos, tor, Th, ras, Pten

Caption: KEGG mTOR signaling pathway map comparing +AMR/+DSA and +DSA vs. –AMR/–DSA KT patients. Green color indicates up-regulated genes. Red color indicates down-regulated genes. The intensity of the color indicates the degree of gene regulation.
Paper: PCR Array Technology in Biopsy Samples Identifies Up-Regulated mTOR Pathway Genes as Potential Rejection Biomarkers After Kidney Transplantation. Isabel Legaz, et al. Front Med (Lausanne). 2021;8:547849. PMC7927668, F5
Pathway figure: KEGG mTOR signaling pathway map comparing +AMR/+DSA and +DSA vs
